Automatic matches of the figure's words to Homo sapiens gene names (unchecked): GPI

Caption: (A) Chemical structures of glucose, 2DG, and intermediates of the initial steps of glycolysis. Phosphorylation of 2DG yields 2DG-6P, which cannot undergo isomerization by glucose-6P-isomerase to fructose-6P, thereby preventing subsequent steps of glycolysis. (B) Schematic diagram of key steps of glycolysis illustrating the rate-limiting step involving phosphofructokinase which is inhibited by pyruvate, the end-product of the pathway. Oxidation of phosphoenolpyruvate (structure not shown) to pyruvate generates NADH prior to entry into the TCA cycle. Abbreviations: Glu, glucose; G-6-P, glucose-6-phosphate; GPI, glucose-6-phosphate isomerase; 2DG, 2-deoxyglucose; F-6-P, fructose-6-phosphate; NADH, nicotinamide adenine dinucleotide; TCA, tricarboxylic acid.
Paper: ANTICONVULSANT AND ANTIEPILEPTIC ACTIONS OF 2-DEOXY-DGLUCOSE IN EPILEPSY MODELS. Carl E. Stafstrom, et al. Ann Neurol. ;65(4):435-447. PMC2910719, FIGURE 1
Pathway figure: Chemical structures of glucose, 2DG, and intermediates of the initial steps of glycolysis
